Compound: 2-Methoxy-6Z-hexadecenoic acid
KEGG compound C13946
Also called: 2-Methoxy-6Z-hexadecenoate; (6Z)-2-Methoxyhexadecenoic acid

[Properties]
* Formula: C17H32O3
* Exact mass: 284.2351
* Mol weight: 284.4342

[Classification]
* Lipids > FA  Fatty acyls > FA01 Fatty Acids and Conjugates > FA0108 Methoxy fatty acids

[Cross-references]
* PubChem: 854189
* ChEBI: 34294
* LIPIDMAPS: LMFA01080008
* 3DMET: B05685
* NIKKAJI: J1.034.439E
